dihydroGG-chl a (cpd24684) in ModelSEED biochemistry

formula C55H68MgN4O5, charge 0, mass 889.471; SMILES C=Cc1c(C)c2[n]3c1=CC1=[N+]4C(=Cc5c(C)c6c7[n]5[Mg-2]34[N+]3=C(C=2)[C@@H](C)[C@H](CCC(=O)OC/C=C(\C)CCC[C@H](C)CC/C=C(\C)CCC=C(C)C)C3=C7C(C(=O)OC)C6=O)C(CC)=C1C; InChIKey NZQNKVRPFQWCAF-UPOLZRBWSA-O

Synonyms: dihydroGG-chlorophyll a; dihydrogeranylgeranyl chlorophyll a; dihydrogeranylgeranyl-chl a; dihydrogeranylgeranyl-chlorophyll a

MetaCyc CPD-7004

Formed in:
- NADPH + H+ + GG-chl a <=> NADP + dihydroGG-chl a (rxn24358, EC 1.3.1.-)
Consumed in:
- NADPH + H+ + dihydroGG-chl a <=> NADP + tetrahydroGG-chl a (rxn24360, EC 1.3.1.-)